Equation: 4-deoxy-Delta(4)-beta-D-GlcpA2S-(1->3)-beta-D-GalpNAc + H2O = 5-dehydro-4-deoxy-2-O-sulfo-D-glucuronate + N-acetyl-beta-D-galactosamine
Left side:
- 4-deoxy-Delta(4)-beta-D-GlcpA2S-(1->3)-beta-D-GalpNAc [4-deoxy-Δ4-β-D-GlcpA2S-(1→3)-β-D-GalpNAc(2−)]: CHEBI:63274; formula C14H19NO14S, charge -2; SMILES CC(=O)N[C@@H]1[C@@H](O[C@@H]2OC(C(=O)[O-])=C[C@H](O)[C@H]2OS(=O)(=O)[O-])[C@@H](O)[C@@H](CO)O[C@H]1O
- H2O [water]: CHEBI:15377; formula H2O, charge 0; SMILES O
Right side:
- 5-dehydro-4-deoxy-2-O-sulfo-D-glucuronate [5-dehydro-4-deoxy-2-O-sulfo-D-glucuronic acid(2−)]: CHEBI:63278; formula C6H6O9S, charge -2; SMILES O=C[C@H](OS(=O)(=O)[O-])[C@@H](O)CC(=O)C(=O)[O-]
- N-acetyl-beta-D-galactosamine [N-acetyl-β-D-galactosamine]: CHEBI:28497; formula C8H15NO6, charge 0; SMILES CC(=O)N[C@@H]1[C@@H](O)[C@@H](O)[C@@H](CO)O[C@H]1O
Reaction SMILES (left to right): CC(=O)N[C@@H]1[C@@H](O[C@@H]2OC(C(=O)[O-])=C[C@H](O)[C@H]2OS(=O)(=O)[O-])[C@@H](O)[C@@H](CO)O[C@H]1O.[H]O[H]>>[H]C(=O)[C@H](OS(=O)(=O)[O-])[C@@H](O)CC(=O)C(=O)[O-].CC(=O)N[C@@H]1[C@@H](O)[C@@H](O)[C@@H](CO)O[C@H]1O
Status: approved, chemically balanced.

Literature: PMID:16630576, PMID:10441389, PMID:15148314

Enzyme classification: EC 3.2.1.179, gellan tetrasaccharide unsaturated glucuronosyl hydrolase
Rhea entry RHEA:31655.
